Smoking-induced changes in buccal mucosal gene expression
Pathway analysis of smoking-induced changes in buccal mucosal gene expression. Anas Khaleel, et al. 2022;23(1):69. PMC8929449, F5

Upstream regulators dexamethasone and miR-8. A Chemical drug dexamethasone is predicted to be activated in smoker buccal mucosa with P value = 1.10 × 10–06 and Z score = 0.438. B miR-8 is predicted to be activated in smoker buccal mucosa with P value = 8.90 × 10–02 and Z score = 2.1. Different shapes represent the molecular class of the protein. Red and green indicate upregulation and downregulation, respectively, while blue and orange indicate inhibition and activation, respectively. A solid line indicates a direct interaction, a dashed line indicates an indirect interaction, and a dotted line indicates inferred correlation from machine-based learning. An asterisk indicates that multiple identifiers in the dataset file map to a single gene or chemical in the Global Molecular Network

Possible Homo sapiens genes, matched automatically to the figure's text: BMP2, CCND2, SMAD2, CLDN3, RPS6KB1, ITGAV, QKI
